Tetrahydrofolylpolyglutamate biosynthetic process 1 (Mouse)
GO-CAM causal activity model. Organism: Mus musculus.

Steps, upstream to downstream:
1. folic acid:proton symporter activity, enabled by Slc46a1 [PMID 17962486]
   ends in: cytosol [PMID 17962486]
   occurs in: plasma membrane [PMID 17962486]
   output: folic acid
   part of: tetrahydrofolate biosynthetic process (part of tetrahydrofolylpolyglutamate biosynthetic process) [PMID 17962486]
   primary input: folic acid
   starts from: extracellular region [PMID 17962486]

2. folic acid receptor activity, enabled by Folr1 [PMID 1894617]
   occurs in: plasma membrane [PMID 1894617]
   part of: tetrahydrofolate biosynthetic process (part of tetrahydrofolylpolyglutamate biosynthetic process) [PMID 10508523]; endocytosis
   is causally upstream of, positive effect (+) step 3 (Dhfr folate reductase activity)

3. folate reductase activity, enabled by Dhfr [PMID 730776]
   hydron + folic acid + NADPH(4-) + folic acid => dihydrofolate(2-) + NADP(3-)
   occurs in: cytosol [PMID 25980602, PMID 730776]
   part of: tetrahydrofolate biosynthetic process (part of tetrahydrofolylpolyglutamate biosynthetic process) [PMID 730776]

4. dihydrofolate reductase activity, enabled by Dhfr [PMID 30954686, PMID 360074]
   hydron + dihydrofolate(2-) + NADPH(4-) => (6S)-5,6,7,8-tetrahydrofolate(2-) + NADP(3-)
   occurs in: cytosol [PMID 730776]
   part of: tetrahydrofolate biosynthetic process (part of tetrahydrofolylpolyglutamate biosynthetic process) [PMID 360074]

5. tetrahydrofolylpolyglutamate synthase activity, enabled by Fpgs [PMID 11772020, PMID 24532667, PMID 7592937]
   L-glutamate(1-) + ATP(4-) + (6S)-5,6,7,8-tetrahydrofolate(2-) => tetrahydrofolyl-poly(glutamate) macromolecule + hydrogenphosphate + ADP(3-)
   occurs in: cytosol [PMID 7592937]
   part of: tetrahydrofolylpolyglutamate biosynthetic process [PMID 24532667]

6. formate-tetrahydrofolate ligase activity, enabled by Mthfd1 [PMID 15611115]
   formate + tetrahydrofolyl-poly(glutamate) macromolecule + ATP(4-) => 10-formyltetrahydrofolyl polyglutamate macromolecule + hydrogenphosphate + ADP(3-)
   occurs in: cytosol
   part of: tetrahydrofolate interconversion [PMID 15611115]

7. formyltetrahydrofolate dehydrogenase activity, enabled by Aldh1l1 [PMID 7972060]
   water + 10-formyltetrahydrofolyl polyglutamate macromolecule + 10-formyltetrahydrofolyl polyglutamate macromolecule + NADP(3-) => hydron + carbon dioxide + NADPH(4-) + tetrahydrofolyl-poly(glutamate) macromolecule
   occurs in: cytosol [PMID 31624291, PMID 7972060]
   part of: tetrahydrofolate interconversion [PMID 7972060]

Gene products: Aldh1l1, Dhfr, Folr1, Fpgs, Mthfd1, Slc46a1